RHEA:42732: 16S rRNA (guanine(527)-N(7))-methyltransferase (part 1 of 2)

Enzyme classification: EC 2.1.1.170, 16S rRNA (guanine(527)-N(7))-methyltransferase
Equation: guanosine(527) in 16S rRNA + S-adenosyl-L-methionine = N(7)-methylguanosine(527) in 16S rRNA + S-adenosyl-L-homocysteine
Participants:
- guanosine(527) in 16S rRNA: GENERIC:10209; reactive part GMP residue (CHEBI:74269, position 527)
- S-adenosyl-L-methionine [S-adenosyl-L-methionine zwitterion]: CHEBI:59789; formula C15H23N6O5S, charge 1; SMILES C[S+](CC[C@H]([NH3+])C(=O)[O-])C[C@H]1O[C@@H](n2cnc3c(N)ncnc32)[C@H](O)[C@@H]1O
- N(7)-methylguanosine(527) in 16S rRNA: GENERIC:10210; reactive part N(7)-methylguanosine 5'-phosphate residue (CHEBI:74480, position 527)
- S-adenosyl-L-homocysteine [S-adenosyl-L-homocysteine zwitterion]: CHEBI:57856; formula C14H20N6O5S, charge 0; SMILES Nc1ncnc2c1ncn2[C@@H]1O[C@H](CSCC[C@H]([NH3+])C(=O)[O-])[C@@H](O)[C@H]1O
Reaction SMILES (left to right): *O[C@H]1[C@@H](O)[C@H](N2C=NC3=C2N=C(N)NC3=O)O[C@@H]1COP(*)(=O)[O-].C[S+](CC[C@H]([NH3+])C(=O)[O-])C[C@H]1O[C@@H](N2C=NC3=C2N=CN=C3N)[C@H](O)[C@@H]1O>>*O[C@H]1[C@@H](O)[C@H](N2C=[N+](C)C3=C2N=C(N)NC3=O)O[C@@H]1COP(*)(=O)[O-].NC1=NC=NC2=C1N=CN2[C@@H]1O[C@H](CSCC[C@H]([NH3+])C(=O)[O-])[C@@H](O)[C@H]1O
Status: approved, chemically balanced.
Cross-references: EcoCyc RXN-11578; MetaCyc RXN-11578
Specific form of: a guanosine in RNA + S-adenosyl-L-methionine = an N(7)-methylguanosine in RNA + S-adenosyl-L-homocysteine (RHEA:60164)

Enzymes curated in Swiss-Prot (368 proteins, 365 organisms):
- Escherichia coli (strain K12): rsmG, Ribosomal RNA small subunit methyltransferase G (P0A6U5; experimental; PMID:17238915)
- Acidiphilium cryptum (strain JF-5): rsmG, Ribosomal RNA small subunit methyltransferase G (A5G167; by sequence model)
- Acidovorax ebreus (strain TPSY) (Diaphorobacter sp. (strain TPSY)): rsmG, Ribosomal RNA small subunit methyltransferase G (B9M9W4; by sequence model)
- Acidovorax sp. (strain JS42): rsmG, Ribosomal RNA small subunit methyltransferase G (A1W208; by sequence model)
- Acinetobacter baumannii (strain AB0057): rsmG, Ribosomal RNA small subunit methyltransferase G (B7I508; by sequence model)
- Acinetobacter baumannii (strain AB307-0294): rsmG, Ribosomal RNA small subunit methyltransferase G (B7H3N1; by sequence model)
- Acinetobacter baumannii (strain ACICU): rsmG, Ribosomal RNA small subunit methyltransferase G (B2HZC3; by sequence model)
- Acinetobacter baumannii (strain ATCC 17978 / DSM 105126 / CIP 53.77 / LMG 1025 / NCDC KC755 / 5377): rsmG, Ribosomal RNA small subunit methyltransferase G (A3M4Y3; by sequence model)
- Acinetobacter baumannii (strain AYE): rsmG, Ribosomal RNA small subunit methyltransferase G (B0VCZ6; by sequence model)
- Acinetobacter baumannii (strain SDF): rsmG, Ribosomal RNA small subunit methyltransferase G (B0VMY0; by sequence model)
- Acinetobacter baylyi (strain ATCC 33305 / BD413 / ADP1): rsmG, Ribosomal RNA small subunit methyltransferase G (Q6F9W7; by sequence model)
- Actinobacillus pleuropneumoniae serotype 3 (strain JL03): rsmG, Ribosomal RNA small subunit methyltransferase G (B0BRY0; by sequence model)
- Actinobacillus pleuropneumoniae serotype 5b (strain L20): rsmG, Ribosomal RNA small subunit methyltransferase G (A3N2V2; by sequence model)
- Actinobacillus pleuropneumoniae serotype 7 (strain AP76): rsmG, Ribosomal RNA small subunit methyltransferase G (B3H2Q1; by sequence model)
- Actinobacillus succinogenes (strain ATCC 55618 / DSM 22257 / CCUG 43843 / 130Z): rsmG, Ribosomal RNA small subunit methyltransferase G (A6VL65; by sequence model)
- Aeromonas hydrophila subsp. hydrophila (strain ATCC 7966 / DSM 30187 / BCRC 13018 / CCUG 14551 / JCM 1027 / KCTC 2358 / NCIMB 9240 / NCTC 8049): rsmG, Ribosomal RNA small subunit methyltransferase G (A0KQY8; by sequence model)
- Aeromonas salmonicida (strain A449): rsmG, Ribosomal RNA small subunit methyltransferase G (A4STQ3; by sequence model)
- Agrobacterium fabrum (strain C58 / ATCC 33970) (Agrobacterium tumefaciens (strain C58)): rsmG, Ribosomal RNA small subunit methyltransferase G (Q8UBM1; by sequence model)
- Albidiferax ferrireducens (strain ATCC BAA-621 / DSM 15236 / T118) (Rhodoferax ferrireducens): rsmG, Ribosomal RNA small subunit methyltransferase G (Q21QL4; by sequence model)
- Alcanivorax borkumensis (strain ATCC 700651 / DSM 11573 / NCIMB 13689 / SK2): rsmG, Ribosomal RNA small subunit methyltransferase G (Q0VKW4; by sequence model)
- Aliarcobacter butzleri (strain RM4018) (Arcobacter butzleri): rsmG, Ribosomal RNA small subunit methyltransferase G (A8EU69; by sequence model)
- Aliivibrio fischeri (strain ATCC 700601 / ES114) (Vibrio fischeri): rsmG, Ribosomal RNA small subunit methyltransferase G (Q5E1M7; by sequence model)
- Alkalilimnicola ehrlichii (strain ATCC BAA-1101 / DSM 17681 / MLHE-1): rsmG, Ribosomal RNA small subunit methyltransferase G (Q0A4L8; by sequence model)
- Alteromonas mediterranea (strain DSM 17117 / CIP 110805 / LMG 28347 / Deep ecotype): rsmG, Ribosomal RNA small subunit methyltransferase G (B4RS91; by sequence model)
- Anaeromyxobacter dehalogenans (strain 2CP-C): rsmG, Ribosomal RNA small subunit methyltransferase G (Q2IHR2; by sequence model)
- Anaeromyxobacter dehalogenans (strain ATCC BAA-258 / DSM 21875 / 2CP-1): rsmG, Ribosomal RNA small subunit methyltransferase G (B8JDK2; by sequence model)
- Anaeromyxobacter sp. (strain Fw109-5): rsmG, Ribosomal RNA small subunit methyltransferase G (A7HIY6; by sequence model)
- Anaeromyxobacter sp. (strain K): rsmG, Ribosomal RNA small subunit methyltransferase G (B4UKF8; by sequence model)
- Aromatoleum aromaticum (strain DSM 19018 / LMG 30748 / EbN1) (Azoarcus sp. (strain EbN1)): rsmG, Ribosomal RNA small subunit methyltransferase G (Q5P4J7; by sequence model)
- Azoarcus olearius: rsmG, Ribosomal RNA small subunit methyltransferase G (A1K1Q5; by sequence model)
- Azorhizobium caulinodans (strain ATCC 43989 / DSM 5975 / JCM 20966 / LMG 6465 / NBRC 14845 / NCIMB 13405 / ORS 571): rsmG, Ribosomal RNA small subunit methyltransferase G (A8I267; by sequence model)
- Bartonella bacilliformis (strain ATCC 35685 / KC583 / Herrer 020/F12,63): rsmG, Ribosomal RNA small subunit methyltransferase G (A1UQU8; by sequence model)
- Bartonella henselae (strain ATCC 49882 / DSM 28221 / CCUG 30454 / Houston 1) (Rochalimaea henselae): rsmG, Ribosomal RNA small subunit methyltransferase G (Q6G1L0; by sequence model)
- Bartonella quintana (strain Toulouse) (Rochalimaea quintana): rsmG, Ribosomal RNA small subunit methyltransferase G (Q6FYC0; by sequence model)
- Bartonella tribocorum (strain DSM 28219 / CCUG 45778 / CIP 105476 / IBS 506): rsmG, Ribosomal RNA small subunit methyltransferase G (A9IZX8; by sequence model)
- Bdellovibrio bacteriovorus (strain ATCC 15356 / DSM 50701 / NCIMB 9529 / HD100): rsmG3, Ribosomal RNA small subunit methyltransferase G 3 (Q6MGL7; by sequence model); rsmG2, Ribosomal RNA small subunit methyltransferase G 2 (Q6MMJ3; by sequence model); rsmG1, Ribosomal RNA small subunit methyltransferase G 1 (Q6MQY9; by sequence model)
- Bordetella avium (strain 197N): rsmG, Ribosomal RNA small subunit methyltransferase G (Q2L2S3; by sequence model)
- Bordetella bronchiseptica (strain ATCC BAA-588 / NCTC 13252 / RB50) (Alcaligenes bronchisepticus): rsmG, Ribosomal RNA small subunit methyltransferase G (Q7WRF0; by sequence model)
- Bordetella parapertussis (strain 12822 / ATCC BAA-587 / NCTC 13253): rsmG, Ribosomal RNA small subunit methyltransferase G (Q7W2I0; by sequence model)
- Bordetella pertussis (strain Tohama I / ATCC BAA-589 / NCTC 13251): rsmG, Ribosomal RNA small subunit methyltransferase G (Q7W0S9; by sequence model)
- Bordetella petrii (strain ATCC BAA-461 / DSM 12804 / CCUG 43448 / CIP 107267 / Se-1111R): rsmG, Ribosomal RNA small subunit methyltransferase G (A9IJ46; by sequence model)
- Bradyrhizobium diazoefficiens (strain JCM 10833 / BCRC 13528 / IAM 13628 / NBRC 14792 / USDA 110): rsmG, Ribosomal RNA small subunit methyltransferase G (Q89WP6; by sequence model)
- Bradyrhizobium sp. (strain BTAi1 / ATCC BAA-1182): rsmG, Ribosomal RNA small subunit methyltransferase G (A5E8G9; by sequence model)
- Bradyrhizobium sp. (strain ORS 278): rsmG, Ribosomal RNA small subunit methyltransferase G (A4YJT3; by sequence model)
- Brucella abortus (strain 2308): rsmG, Ribosomal RNA small subunit methyltransferase G (Q2YR13; by sequence model)
- Brucella abortus (strain S19): rsmG, Ribosomal RNA small subunit methyltransferase G (B2S959; by sequence model)
- Brucella abortus biovar 1 (strain 9-941): rsmG, Ribosomal RNA small subunit methyltransferase G (Q57AJ8; by sequence model)
- Brucella anthropi (strain ATCC 49188 / DSM 6882 / CCUG 24695 / JCM 21032 / LMG 3331 / NBRC 15819 / NCTC 12168 / Alc 37) (Ochrobactrum anthropi): rsmG, Ribosomal RNA small subunit methyltransferase G (A6WX78; by sequence model)
- Brucella canis (strain ATCC 23365 / NCTC 10854 / RM-666): rsmG, Ribosomal RNA small subunit methyltransferase G (A9M9E3; by sequence model)
- Brucella melitensis biotype 1 (strain ATCC 23456 / CCUG 17765 / NCTC 10094 / 16M): rsmG, Ribosomal RNA small subunit methyltransferase G (Q8YJS4; by sequence model)
- Brucella melitensis biotype 2 (strain ATCC 23457): rsmG, Ribosomal RNA small subunit methyltransferase G (C0RFU8; by sequence model)
- Brucella ovis (strain ATCC 25840 / 63/290 / NCTC 10512): rsmG, Ribosomal RNA small subunit methyltransferase G (A5VT18; by sequence model)
- Brucella suis (strain ATCC 23445 / NCTC 10510): rsmG, Ribosomal RNA small subunit methyltransferase G (B0CJG0; by sequence model)
- Brucella suis biovar 1 (strain 1330): rsmG, Ribosomal RNA small subunit methyltransferase G (Q8FY29; by sequence model)
- Burkholderia ambifaria (strain ATCC BAA-244 / DSM 16087 / CCUG 44356 / LMG 19182 / AMMD) (Burkholderia cepacia (strain AMMD)): rsmG, Ribosomal RNA small subunit methyltransferase G (Q0BJM7; by sequence model)
- Burkholderia ambifaria (strain MC40-6): rsmG, Ribosomal RNA small subunit methyltransferase G (B1YQK3; by sequence model)
- Burkholderia cenocepacia (strain ATCC BAA-245 / DSM 16553 / LMG 16656 / NCTC 13227 / J2315 / CF5610) (Burkholderia cepacia (strain J2315)): rsmG, Ribosomal RNA small subunit methyltransferase G (B4E582; by sequence model)
- Burkholderia cenocepacia (strain HI2424): rsmG, Ribosomal RNA small subunit methyltransferase G (A0K2X1; by sequence model)
- Burkholderia lata (strain ATCC 17760 / DSM 23089 / LMG 22485 / NCIMB 9086 / R18194 / 383): rsmG, Ribosomal RNA small subunit methyltransferase G (Q39KY8; by sequence model)
- Burkholderia mallei (strain ATCC 23344): rsmG, Ribosomal RNA small subunit methyltransferase G (Q62FS7; by sequence model)
- Burkholderia mallei (strain NCTC 10229): rsmG, Ribosomal RNA small subunit methyltransferase G (A2S6K9; by sequence model)
- Burkholderia mallei (strain NCTC 10247): rsmG, Ribosomal RNA small subunit methyltransferase G (A3MQI8; by sequence model)
- Burkholderia mallei (strain SAVP1): rsmG, Ribosomal RNA small subunit methyltransferase G (A1V8U2; by sequence model)
- Burkholderia multivorans (strain ATCC 17616 / 249): rsmG, Ribosomal RNA small subunit methyltransferase G (A9AJF2; by sequence model)
- Burkholderia orbicola (strain AU 1054): rsmG, Ribosomal RNA small subunit methyltransferase G (Q1BR98; by sequence model)
- Burkholderia pseudomallei (strain 1106a): rsmG, Ribosomal RNA small subunit methyltransferase G (A3P103; by sequence model)
- Burkholderia pseudomallei (strain 1710b): rsmG, Ribosomal RNA small subunit methyltransferase G (Q3JXU8; by sequence model)
- Burkholderia pseudomallei (strain 668): rsmG, Ribosomal RNA small subunit methyltransferase G (A3NF53; by sequence model)
- Burkholderia pseudomallei (strain K96243): rsmG, Ribosomal RNA small subunit methyltransferase G (Q63PG9; by sequence model)
- Burkholderia thailandensis (strain ATCC 700388 / DSM 13276 / CCUG 48851 / CIP 106301 / E264): rsmG, Ribosomal RNA small subunit methyltransferase G (Q2STD8; by sequence model)
- Burkholderia vietnamiensis (strain G4 / LMG 22486) (Burkholderia cepacia (strain R1808)): rsmG, Ribosomal RNA small subunit methyltransferase G (A4JA23; by sequence model)
- Campylobacter concisus (strain 13826): rsmG, Ribosomal RNA small subunit methyltransferase G (A7ZCL5; by sequence model)
- Campylobacter curvus (strain 525.92): rsmG, Ribosomal RNA small subunit methyltransferase G (A7GZM1; by sequence model)
- Campylobacter fetus subsp. fetus (strain 82-40): rsmG, Ribosomal RNA small subunit methyltransferase G (A0RR76; by sequence model)
- Campylobacter hominis (strain ATCC BAA-381 / DSM 21671 / CCUG 45161 / LMG 19568 / NCTC 13146 / CH001A): rsmG, Ribosomal RNA small subunit methyltransferase G (A7I3X1; by sequence model)
- Campylobacter jejuni (strain RM1221): rsmG, Ribosomal RNA small subunit methyltransferase G (Q5HUG5; by sequence model)
- Campylobacter jejuni subsp. doylei (strain ATCC BAA-1458 / RM4099 / 269.97): rsmG, Ribosomal RNA small subunit methyltransferase G (A7H342; by sequence model)
- Campylobacter jejuni subsp. jejuni serotype O:2 (strain ATCC 700819 / NCTC 11168): rsmG, Ribosomal RNA small subunit methyltransferase G (Q9PNU3; by sequence model)
- Campylobacter jejuni subsp. jejuni serotype O:23/36 (strain 81-176): rsmG, Ribosomal RNA small subunit methyltransferase G (A1VZY5; by sequence model)
- Campylobacter jejuni subsp. jejuni serotype O:6 (strain 81116 / NCTC 11828): rsmG, Ribosomal RNA small subunit methyltransferase G (A8FM46; by sequence model)
- Caulobacter sp. (strain K31): rsmG, Ribosomal RNA small subunit methyltransferase G (B0T6E2; by sequence model)
- Caulobacter vibrioides (strain ATCC 19089 / CIP 103742 / CB 15) (Caulobacter crescentus): rsmG, Ribosomal RNA small subunit methyltransferase G (P0CAW6; by sequence model)
- Caulobacter vibrioides (strain NA1000 / CB15N) (Caulobacter crescentus): rsmG, Ribosomal RNA small subunit methyltransferase G (B8GW32; by sequence model)
- Cellvibrio japonicus (strain Ueda107) (Pseudomonas fluorescens subsp. cellulosa): rsmG, Ribosomal RNA small subunit methyltransferase G (B3PIT7; by sequence model)
- Cereibacter sphaeroides (strain ATCC 17023 / DSM 158 / JCM 6121 / CCUG 31486 / LMG 2827 / NBRC 12203 / NCIMB 8253 / ATH 2.4.1.) (Rhodobacter sphaeroides): rsmG, Ribosomal RNA small subunit methyltransferase G (Q3IYH5; by sequence model)
- Cereibacter sphaeroides (strain ATCC 17025 / ATH 2.4.3) (Rhodobacter sphaeroides): rsmG, Ribosomal RNA small subunit methyltransferase G (A4WVY8; by sequence model)
- Cereibacter sphaeroides (strain ATCC 17029 / ATH 2.4.9) (Rhodobacter sphaeroides): rsmG, Ribosomal RNA small subunit methyltransferase G (A3PNS5; by sequence model)
- Chelativorans sp. (strain BNC1): rsmG, Ribosomal RNA small subunit methyltransferase G (Q11CN4; by sequence model)
- Chromobacterium violaceum (strain ATCC 12472 / DSM 30191 / JCM 1249 / CCUG 213 / NBRC 12614 / NCIMB 9131 / NCTC 9757 / MK): rsmG, Ribosomal RNA small subunit methyltransferase G (Q7P0A5; by sequence model)
- Chromohalobacter israelensis (strain ATCC BAA-138 / DSM 3043 / CIP 106854 / NCIMB 13768 / 1H11) (Chromohalobacter salexigens): rsmG, Ribosomal RNA small subunit methyltransferase G (Q1QSC0; by sequence model)
- Citrobacter koseri (strain ATCC BAA-895 / CDC 4225-83 / SGSC4696): rsmG, Ribosomal RNA small subunit methyltransferase G (A8ACP6; by sequence model)
- Colwellia psychrerythraea (strain 34H / ATCC BAA-681) (Vibrio psychroerythus): rsmG, Ribosomal RNA small subunit methyltransferase G (Q47U39; by sequence model)
- Coxiella burnetii (strain CbuG_Q212) (Coxiella burnetii (strain Q212)): rsmG, Ribosomal RNA small subunit methyltransferase G (B6J2B9; by sequence model)
- Coxiella burnetii (strain CbuK_Q154) (Coxiella burnetii (strain Q154)): rsmG, Ribosomal RNA small subunit methyltransferase G (B6J8V2; by sequence model)
- Coxiella burnetii (strain Dugway 5J108-111): rsmG, Ribosomal RNA small subunit methyltransferase G (A9KBS7; by sequence model)
- Coxiella burnetii (strain RSA 331 / Henzerling II): rsmG, Ribosomal RNA small subunit methyltransferase G (A9NBA9; by sequence model)
- Coxiella burnetii (strain RSA 493 / Nine Mile phase I): rsmG, Ribosomal RNA small subunit methyltransferase G (P94614; by sequence model)
- Cronobacter sakazakii (strain ATCC BAA-894) (Enterobacter sakazakii): rsmG, Ribosomal RNA small subunit methyltransferase G (A7MMW2; by sequence model)
- Cupriavidus metallidurans (strain ATCC 43123 / DSM 2839 / NBRC 102507 / CH34) (Ralstonia metallidurans): rsmG, Ribosomal RNA small subunit methyltransferase G (Q1LHJ9; by sequence model)
- Cupriavidus necator (strain ATCC 17699 / DSM 428 / KCTC 22496 / NCIMB 10442 / H16 / Stanier 337) (Ralstonia eutropha): rsmG, Ribosomal RNA small subunit methyltransferase G (Q0K5L7; by sequence model)
- Cupriavidus pinatubonensis (strain JMP 134 / LMG 1197) (Cupriavidus necator (strain JMP 134)): rsmG, Ribosomal RNA small subunit methyltransferase G (Q46VX0; by sequence model)
- Dechloromonas aromatica (strain RCB): rsmG, Ribosomal RNA small subunit methyltransferase G (Q478A1; by sequence model)
- Desulfotalea psychrophila (strain LSv54 / DSM 12343): rsmG, Ribosomal RNA small subunit methyltransferase G (Q6ANR2; by sequence model)
- Dichelobacter nodosus (strain VCS1703A): rsmG, Ribosomal RNA small subunit methyltransferase G (A5EXK3; by sequence model)
- Dinoroseobacter shibae (strain DSM 16493 / NCIMB 14021 / DFL 12): rsmG, Ribosomal RNA small subunit methyltransferase G (A8LPC4; by sequence model)
- Ectopseudomonas mendocina (strain ymp) (Pseudomonas mendocina): rsmG, Ribosomal RNA small subunit methyltransferase G (A4Y197; by sequence model)
- Edwardsiella ictaluri (strain 93-146): rsmG, Ribosomal RNA small subunit methyltransferase G (C5BF32; by sequence model)
- Enterobacter sp. (strain 638): rsmG, Ribosomal RNA small subunit methyltransferase G (A4WGE7; by sequence model)
- Erwinia tasmaniensis (strain DSM 17950 / CFBP 7177 / CIP 109463 / NCPPB 4357 / Et1/99): rsmG, Ribosomal RNA small subunit methyltransferase G (B2VCB2; by sequence model)
- Erythrobacter litoralis (strain HTCC2594): rsmG, Ribosomal RNA small subunit methyltransferase G (Q2N6I7; by sequence model)
- Escherichia coli (strain 55989 / EAEC): rsmG, Ribosomal RNA small subunit methyltransferase G (B7L890; by sequence model)
- Escherichia coli (strain ATCC 8739 / DSM 1576 / NBRC 3972 / NCIMB 8545 / WDCM 00012 / Crooks): rsmG, Ribosomal RNA small subunit methyltransferase G (B1IWZ8; by sequence model)
- Escherichia coli (strain K12 / DH10B): rsmG, Ribosomal RNA small subunit methyltransferase G (B1X9W8; by sequence model)
- Escherichia coli (strain K12 / MC4100 / BW2952): rsmG, Ribosomal RNA small subunit methyltransferase G (C4ZZ18; by sequence model)
- Escherichia coli (strain SE11): rsmG, Ribosomal RNA small subunit methyltransferase G (B6I3X7; by sequence model)
- Escherichia coli (strain SMS-3-5 / SECEC): rsmG, Ribosomal RNA small subunit methyltransferase G (B1LL67; by sequence model)
- Escherichia coli (strain UTI89 / UPEC): rsmG, Ribosomal RNA small subunit methyltransferase G (Q1R4J2; by sequence model)
- Escherichia coli O127:H6 (strain E2348/69 / EPEC): rsmG, Ribosomal RNA small subunit methyltransferase G (B7UMK5; by sequence model)
- Escherichia coli O157:H7: rsmG, Ribosomal RNA small subunit methyltransferase G (P0A6U7; by sequence model)
- Escherichia coli O157:H7 (strain EC4115 / EHEC): rsmG, Ribosomal RNA small subunit methyltransferase G (B5YXE4; by sequence model)
- Escherichia coli O17:K52:H18 (strain UMN026 / ExPEC): rsmG, Ribosomal RNA small subunit methyltransferase G (B7NF56; by sequence model)
- Escherichia coli O1:K1 / APEC: rsmG, Ribosomal RNA small subunit methyltransferase G (A1AHS0; by sequence model)
- Escherichia coli O45:K1 (strain S88 / ExPEC): rsmG, Ribosomal RNA small subunit methyltransferase G (B7MGG0; by sequence model)
- Escherichia coli O6:H1 (strain CFT073 / ATCC 700928 / UPEC): rsmG, Ribosomal RNA small subunit methyltransferase G (P0A6U6; by sequence model)
- Escherichia coli O6:K15:H31 (strain 536 / UPEC): rsmG, Ribosomal RNA small subunit methyltransferase G (Q0TAW9; by sequence model)
- Escherichia coli O7:K1 (strain IAI39 / ExPEC): rsmG, Ribosomal RNA small subunit methyltransferase G (B7NR42; by sequence model)
- Escherichia coli O8 (strain IAI1): rsmG, Ribosomal RNA small subunit methyltransferase G (B7M596; by sequence model)
- Escherichia coli O81 (strain ED1a): rsmG, Ribosomal RNA small subunit methyltransferase G (B7N2H9; by sequence model)
- Escherichia coli O9:H4 (strain HS): rsmG, Ribosomal RNA small subunit methyltransferase G (A8A6K3; by sequence model)
- Escherichia fergusonii (strain ATCC 35469 / DSM 13698 / CCUG 18766 / IAM 14443 / JCM 21226 / LMG 7866 / NBRC 102419 / NCTC 12128 / CDC 0568-73): rsmG, Ribosomal RNA small subunit methyltransferase G (B7LK85; by sequence model)
- Francisella philomiragia subsp. philomiragia (strain ATCC 25017 / CCUG 19701 / FSC 153 / O#319-036): rsmG, Ribosomal RNA small subunit methyltransferase G (B0TW44; by sequence model)
- Francisella tularensis subsp. holarctica (strain FTNF002-00 / FTA): rsmG, Ribosomal RNA small subunit methyltransferase G (A7N992; by sequence model)
- Francisella tularensis subsp. holarctica (strain LVS): rsmG, Ribosomal RNA small subunit methyltransferase G (Q2A5Y4; by sequence model)
- Francisella tularensis subsp. holarctica (strain OSU18): rsmG, Ribosomal RNA small subunit methyltransferase G (Q0BP72; by sequence model)
- Francisella tularensis subsp. novicida (strain ATCC 15482 / CCUG 33449 / U112): rsmG, Ribosomal RNA small subunit methyltransferase G (A0Q444; by sequence model)
- Francisella tularensis subsp. tularensis (strain FSC 198): rsmG, Ribosomal RNA small subunit methyltransferase G (Q14FV3; by sequence model)
- Francisella tularensis subsp. tularensis (strain SCHU S4 / Schu 4): rsmG, Ribosomal RNA small subunit methyltransferase G (Q5NEF0; by sequence model)
- Francisella tularensis subsp. tularensis (strain WY96-3418): rsmG, Ribosomal RNA small subunit methyltransferase G (A4J072; by sequence model)
- Geobacter metallireducens (strain ATCC 53774 / DSM 7210 / GS-15): rsmG, Ribosomal RNA small subunit methyltransferase G (Q39PR1; by sequence model)
- Geobacter sp. (strain M21): rsmG, Ribosomal RNA small subunit methyltransferase G (C6DYR8; by sequence model)
- Geobacter sulfurreducens (strain ATCC 51573 / DSM 12127 / PCA): rsmG, Ribosomal RNA small subunit methyltransferase G (Q746Q5; by sequence model)
- Geotalea uraniireducens (strain Rf4) (Geobacter uraniireducens): rsmG, Ribosomal RNA small subunit methyltransferase G (A5G9V1; by sequence model)
- Gillisella ampelina (strain ATCC BAA-846 / DSM 112012 / S4) (Agrobacterium vitis): rsmG, Ribosomal RNA small subunit methyltransferase G (B9JV51; by sequence model)
- Glaesserella parasuis serovar 5 (strain SH0165) (Haemophilus parasuis): rsmG, Ribosomal RNA small subunit methyltransferase G (B8F6X2; by sequence model)
- Gluconacetobacter diazotrophicus (strain ATCC 49037 / DSM 5601 / CCUG 37298 / CIP 103539 / LMG 7603 / PAl5): rsmG, Ribosomal RNA small subunit methyltransferase G (A9HE10; by sequence model)
- Gluconobacter oxydans (strain 621H) (Gluconobacter suboxydans): rsmG, Ribosomal RNA small subunit methyltransferase G (Q5FS13; by sequence model)
- Granulibacter bethesdensis (strain ATCC BAA-1260 / CGDNIH1): rsmG, Ribosomal RNA small subunit methyltransferase G (Q0BW94; by sequence model)
- Haemophilus ducreyi (strain 35000HP / ATCC 700724): rsmG, Ribosomal RNA small subunit methyltransferase G (Q7VPP8; by sequence model)
- Haemophilus influenzae (strain 86-028NP): rsmG, Ribosomal RNA small subunit methyltransferase G (Q4QN56; by sequence model)
- Haemophilus influenzae (strain ATCC 51907 / DSM 11121 / KW20 / Rd): rsmG, Ribosomal RNA small subunit methyltransferase G (P44728; by sequence model)
- Haemophilus influenzae (strain PittEE): rsmG, Ribosomal RNA small subunit methyltransferase G (A5UA03; by sequence model)
- Haemophilus influenzae (strain PittGG): rsmG, Ribosomal RNA small subunit methyltransferase G (A5UGZ7; by sequence model)
- Hahella chejuensis (strain KCTC 2396): rsmG, Ribosomal RNA small subunit methyltransferase G (Q2S6N0; by sequence model)
- Halorhodospira halophila (strain DSM 244 / SL1) (Ectothiorhodospira halophila (strain DSM 244 / SL1)): rsmG, Ribosomal RNA small subunit methyltransferase G (A1WSY4; by sequence model)
- Helicobacter acinonychis (strain Sheeba): rsmG, Ribosomal RNA small subunit methyltransferase G (Q17WP3; by sequence model)
- Helicobacter bizzozeronii: rsmG, Ribosomal RNA small subunit methyltransferase G (Q8GHA0; by sequence model)
- Helicobacter hepaticus (strain ATCC 51449 / 3B1): rsmG, Ribosomal RNA small subunit methyltransferase G (Q7VG38; by sequence model)
- Helicobacter pylori (strain ATCC 700392 / 26695) (Campylobacter pylori): rsmG, Ribosomal RNA small subunit methyltransferase G (O25703; by sequence model)
- Helicobacter pylori (strain HPAG1): rsmG, Ribosomal RNA small subunit methyltransferase G (Q1CUC1; by sequence model)
- Helicobacter pylori (strain J99 / ATCC 700824) (Campylobacter pylori J99): rsmG, Ribosomal RNA small subunit methyltransferase G (Q9ZM61; by sequence model)
- Herminiimonas arsenicoxydans: rsmG, Ribosomal RNA small subunit methyltransferase G (A4GAI1; by sequence model)
- Histophilus somni (strain 129Pt) (Haemophilus somnus): rsmG, Ribosomal RNA small subunit methyltransferase G (Q0I5W5; by sequence model)
- Histophilus somni (strain 2336) (Haemophilus somnus): rsmG, Ribosomal RNA small subunit methyltransferase G (B0UWH2; by sequence model)
- Hydrogenovibrio crunogenus (strain DSM 25203 / XCL-2) (Thiomicrospira crunogena): rsmG, Ribosomal RNA small subunit methyltransferase G (Q31DK9; by sequence model)
- Hyphomonas neptunium (strain ATCC 15444): rsmG, Ribosomal RNA small subunit methyltransferase G (Q0BWB0; by sequence model)
- Idiomarina loihiensis (strain ATCC BAA-735 / DSM 15497 / L2-TR): rsmG, Ribosomal RNA small subunit methyltransferase G (Q5QZI9; by sequence model)
- Jannaschia sp. (strain CCS1): rsmG, Ribosomal RNA small subunit methyltransferase G (Q28VZ4; by sequence model)
- Janthinobacterium sp. (strain Marseille) (Minibacterium massiliensis): rsmG, Ribosomal RNA small subunit methyltransferase G (A6T481; by sequence model)
- Klebsiella pneumoniae subsp. pneumoniae (strain ATCC 700721 / MGH 78578): rsmG, Ribosomal RNA small subunit methyltransferase G (A6TG44; by sequence model)
- Klebsiella variicola (strain 342) (Klebsiella pneumoniae): rsmG, Ribosomal RNA small subunit methyltransferase G (B5XZL6; by sequence model)
- Laribacter hongkongensis (strain HLHK9): rsmG, Ribosomal RNA small subunit methyltransferase G (C1D5H2; by sequence model)
- Lawsonia intracellularis (strain PHE/MN1-00): rsmG, Ribosomal RNA small subunit methyltransferase G (Q1MR90; by sequence model)
- Legionella pneumophila (strain Corby): rsmG, Ribosomal RNA small subunit methyltransferase G (A5II63; by sequence model)
- Legionella pneumophila (strain Lens): rsmG, Ribosomal RNA small subunit methyltransferase G (Q5WSS3; by sequence model)
- Legionella pneumophila (strain Paris): rsmG, Ribosomal RNA small subunit methyltransferase G (Q5X0Z7; by sequence model)
- Legionella pneumophila subsp. pneumophila (strain Philadelphia 1 / ATCC 33152 / DSM 7513): rsmG, Ribosomal RNA small subunit methyltransferase G (Q5ZRJ1; by sequence model)
- Leptothrix cholodnii (strain ATCC 51168 / LMG 8142 / SP-6) (Leptothrix discophora (strain SP-6)): rsmG, Ribosomal RNA small subunit methyltransferase G (B1XYL2; by sequence model)
- Magnetococcus marinus (strain ATCC BAA-1437 / JCM 17883 / MC-1): rsmG, Ribosomal RNA small subunit methyltransferase G (A0LE46; by sequence model)
- Mannheimia succiniciproducens (strain KCTC 0769BP / MBEL55E): rsmG, Ribosomal RNA small subunit methyltransferase G (Q65Q00; by sequence model)
- Maricaulis maris (strain MCS10) (Caulobacter maris): rsmG, Ribosomal RNA small subunit methyltransferase G (Q0AKF0; by sequence model)
- Marinobacter nauticus (strain ATCC 700491 / DSM 11845 / VT8) (Marinobacter aquaeolei): rsmG, Ribosomal RNA small subunit methyltransferase G (A1U7I4; by sequence model)
